eukaryotic sulfide quinone oxidoreductase (Sulfide:quinone oxidoreductase, mitochondrial, SQOR, UniProt Q9Y6N5)

Organism: Homo sapiens
EC: 1.8.5.8

Reactions catalysed:
Hydrogen sulfide + Glutathione + Quinone => S-Sulfanylglutathione + Hydroquinone

Function:
Catalyzes the oxidation of hydrogen sulfide with the help of a quinone, such as ubiquinone-10, giving rise to thiosulfate and ultimately to sulfane (molecular sulfur) atoms. Requires an additional electron acceptor; can use sulfite, sulfide or cyanide (in vitro) (PubMed:22852582). It is believed the in vivo electron acceptor is glutathione (PubMed:25225291,PubMed:29715001).